MOCS2: pathway-derived functional interactions
Reactome functional interaction network. Organism: Homo sapiens.

MOCS2 is acted on by [catalysis, shared input] MOCS3.